Enzyme: PPP1CA
Organism: Homo sapiens
Modification: dephosphorylation
Protein name: Serine/threonine-protein phosphatase PP1-alpha catalytic subunit

Substrates and sites (the sources may list a subunit or partner of the modifying enzyme):
- AHCYL1: Ser68 [SIGNOR; PMID 17635105]
- AKT1: Thr450 [SIGNOR; PMID 20186153]; Ser473 [DEPOD, SIGNOR; PMID 14633703]
- AURKA: Thr288 [DEPOD; PMID 11039908]
- AXIN1: Ser75 [DEPOD, SIGNOR; PMID 17318175]; Ser77 [DEPOD, SIGNOR; PMID 17318175]; Ser217 [DEPOD, SIGNOR; PMID 17318175]; Ser222 [HPRD; PMID 17318175]; Ser469 [DEPOD, SIGNOR; PMID 17318175]
- BRCA1: Ser988 [DEPOD, SIGNOR; PMID 12438214, 17603999]; Ser1423 [DEPOD, SIGNOR; PMID 12438214, 17603999]; Ser1524 [DEPOD, SIGNOR; PMID 12438214, 17603999]
- CASP2: Ser164 [SIGNOR; PMID 19531356]
- CASP9: Thr125 [DEPOD, SIGNOR; PMID 16888006, 22311969]
- CCND3: Thr283 [SIGNOR; PMID 16331257]
- CDC25C: Ser216 [DEPOD; PMID 14592972, 16467385]
- CDK9: Ser175 [DEPOD; PMID 18483222, 21533037]; Thr186 [DEPOD; PMID 18483222, 21533037]
- GAD1: Thr91 [DEPOD; PMID 15147202]
- H2AX: Ser140 [DEPOD; PMID 12926989]
- IFIH1: Ser88 [SIGNOR; PMID 23499489]
- LMNB1: Ser405 [DEPOD; PMID 9368037]
- MAPT: Ser199 [DEPOD; PMID 16262633]; Ser202 [DEPOD; PMID 16262633]; Thr205 [DEPOD; PMID 16262633]; Thr212 [DEPOD; PMID 16262633]; Ser214 [DEPOD; PMID 16262633]; Ser235 [DEPOD; PMID 16262633]; Ser262 [DEPOD; PMID 16262633]; Ser396 [DEPOD; PMID 16262633]; Ser404 [DEPOD; PMID 16262633]; Ser409 [DEPOD; PMID 16262633]
- MDM2: Ser370 [SIGNOR; PMID 23277204]
- MECOM: Ser726 [SIGNOR; PMID 23858473]
- NOS3: Thr495 [DEPOD, SIGNOR; PMID 19036824]
- PPP1CA: Thr320 [DEPOD; PMID 19396163]
- PREX1: Ser834 [SIGNOR; PMID 22242915]; Ser1001 [SIGNOR; PMID 22242915]; Ser1165 [SIGNOR; PMID 22242915]
- PREX2: Ser1107 [SIGNOR; PMID 26438819]
- PRKCD: Thr507 [DEPOD, HPRD; PMID 11959144]; Ser645 [DEPOD, HPRD; PMID 11959144]; Ser664 [DEPOD, HPRD; PMID 11959144]
- PTPN7: Ser44 [DEPOD; PMID 14613483]
- RAF1: Ser259 [SIGNOR; PMID 16630891]
- RIGI: Ser8 [SIGNOR; PMID 23499489]
- STAT3: Ser727 [SIGNOR; PMID 19440292]
- STK3: Thr180 [DEPOD; PMID 21199877]
- STK4: Thr183 [DEPOD; PMID 21199877]
- TP53: Ser15 [DEPOD, SIGNOR; PMID 15178317, 16501611]; Ser37 [DEPOD, SIGNOR; PMID 15178317, 16501611]
- TRIM28: Ser824 [SIGNOR; PMID 20424263]
- WWTR1: Ser89 [SIGNOR; PMID 21189257]; Ser311 [SIGNOR; PMID 21189257]
- YAP1: Ser127 [SIGNOR; PMID 21909427]